diisodecyl phthalate
Homo sapiens, Comparative Toxicogenomics Database, MeSH C042080

Diisodecyl phthalate binds to protein:
- PPARA, PPARD, PPARG, RXRB (PMID 23843199)
- NR1I2 (PMID 27071811)
- RXRA (PMID 29410257)

Diisodecyl phthalate results in decreased expression of mRNA:
- CDO1, PAPSS1, PAPSS2, SUOX (PMID 16223563)

Diisodecyl phthalate results in increased expression of mRNA:
- SLC5A5 (PMID 16257484)

Interactions in context:
- diisodecyl phthalate binds to and results in increased activity of NR1I2 protein (PMID 33049310)
- diisodecyl phthalate binds to and results in increased activity of PPARG protein (PMID 29410257)

Effects on cell and tissue processes:
- diisodecyl phthalate results in decreased fertilization, in Oocytes (PMID 26545148)
- diisodecyl phthalate results in decreased oocyte maturation, in Oocytes (PMID 26545148)
